Olfr1110 (MGI:MGI:3030944)
GO-CAM causal activity model. Organism: Mus musculus.

Annotated activities:
- Or5aq1 acts causally upstream of or within G protein-coupled receptor signaling pathway [sequence alignment: PMID 14611657]
- Or5aq1 acts causally upstream of or within sensory perception of smell [sequence alignment: PMID 14611657]
- Or5aq1 has olfactory receptor activity [sequence alignment: PMID 14611657]
Other statements:
- Or5aq1 (located in membrane) [sequence alignment: PMID 14611657]